HMGB1P1 (Homo sapiens): relations recorded in Comparative Toxicogenomics Database
This database curates links between chemicals and genes. Its gene-to-gene pairs are inferred by rule, often only because both genes are linked to the same chemical, so the cited papers may not show a direct effect.

HMGB1P1 has its expression controlled by INS [PMID 28628672].
HMGB1P1 is affected by 3-isobutyl-1-methyl-7H-xanthine [PMID 28628672]; 4,4'-sulfonyldiphenol [PMID 28628672]; Arsenic [PMID 25304211]; Resveratrol [PMID 23557933]; dexamethasone [PMID 28628672]; hydrogen peroxide [PMID 21179406]; indometacin [PMID 28628672]; temozolomide [PMID 31758290]; thapsigargin [PMID 22378314]; tunicamycin [PMID 22378314].